Kinase: Kit (Kit proto-oncogene receptor tyrosine kinase)
Organism: Mus musculus
Source: PhosphoSitePlus kinase-substrate dataset
Notation: residue and position, then seven residues on each side, with modifiable residues in lower case

Substrates (1):
- Kit (Kit proto-oncogene receptor tyrosine kinase): Y706 EQAEAALyKNLLHST in PK_Tyr_Ser-Thr (in vivo, human kinase)
